MNXR97677: DATP transport via dGDP antiport

Reaction: dATP [side 1] + dGDP [side 2] = dATP [side 2] + dGDP [side 1]
Mass and charge balanced. Transport between compartments.
Compounds:
- dATP (MNXM286; chebi:61404), C10H12N5O12P3, charge -4, SMILES NC1=NC=NC2=C1N=CN2[C@H]1C[C@H](O)[C@@H](COP(=O)([O-])OP(=O)([O-])OP(=O)([O-])[O-])O1
- dGDP (MNXM436; chebi:58595), C10H12N5O10P2, charge -3, SMILES NC1=NC2=C(N=CN2[C@H]2C[C@H](O)[C@@H](COP(=O)([O-])OP(=O)([O-])[O-])O2)C(=O)N1

The same reaction in each source database:
- BiGG DNDPt6m (DATP transport via dGDP antiport): DGDP C10H12N5O10P2 [cytosol] + DATP C10H12N5O12P3 [mitochondrion] = DATP C10H12N5O12P3 [cytosol] + DGDP C10H12N5O10P2 [mitochondrion]
- VMH DNDPt6m: dATP [cytosol] + dGDP [mitochondrion] => dGDP [cytosol] + dATP [mitochondrion]
